MNXR147003: phosphate-monoester phosphohydrolase

Reaction: Phosphate monoester + H2O = Alcohol + phosphate
Not balanced or not checked.
Compounds:
- Phosphate monoester (MNXM726555; seedM:cpd11818), HO4P*, charge -1, SMILES [*]OP(=O)([O-])O[H]
- H2O (WATER; mnx:WATER), H2O, charge 0, SMILES [H]O[H]
- Alcohol (MNXM730847; seedM:cpd00057), HO*, charge 0, SMILES [*]O[H]
- phosphate (MNXM9; chebi:43474), HO4P, charge -2, SMILES [H]OP(=O)([O-])[O-]
EC numbers: 3.1.3.1 (alkaline phosphatase); 3.1.3.2 (acid phosphatase)

The same reaction in each source database:
- ModelSEED rxn05874 (phosphate-monoester phosphohydrolase; Orthophosphoric-monoester phosphohydrolase (alkaline optimum); R00626): H2O + Phosphate monoester = Phosphate + Alcohol + H+
